Left side:
- (4Z,7Z,10Z,13Z,16Z,19Z)-docosahexaenoyl-CoA [(4Z,7Z,10Z,13Z,16Z,19Z)-docosahexaenoyl-CoA(4−)]: CHEBI:74298; formula C43H62N7O17P3S, charge -4; SMILES CC/C=C\C/C=C\C/C=C\C/C=C\C/C=C\C/C=C\CCC(=O)SCCNC(=O)CCNC(=O)[C@H](O)C(C)(C)COP(=O)([O-])OP(=O)([O-])OC[C@H]1O[C@@H](n2cnc3c(N)ncnc32)[C@H](O)[C@@H]1OP(=O)([O-])[O-]
- H2O [water]: CHEBI:15377; formula H2O, charge 0; SMILES O
Right side:
- (4Z,7Z,10Z,13Z,16Z,19Z)-docosahexaenoate: CHEBI:77016; formula C22H31O2, charge -1; SMILES CC/C=C\C/C=C\C/C=C\C/C=C\C/C=C\C/C=C\CCC(=O)[O-]
- CoA [coenzyme A(4−)]: CHEBI:57287; formula C21H32N7O16P3S, charge -4; SMILES CC(C)(COP(=O)([O-])OP(=O)([O-])OC[C@H]1O[C@@H](n2cnc3c(N)ncnc32)[C@H](O)[C@@H]1OP(=O)([O-])[O-])[C@@H](O)C(=O)NCCC(=O)NCCS
- H(+) [hydron]: CHEBI:15378; formula H, charge 1; SMILES [H+]
Reaction SMILES (left to right): CC/C=C\C/C=C\C/C=C\C/C=C\C/C=C\C/C=C\CCC(=O)SCCNC(=O)CCNC(=O)[C@H](O)C(C)(C)COP(=O)([O-])OP(=O)([O-])OC[C@H]1O[C@@H](N2C=NC3=C2N=CN=C3N)[C@H](O)[C@@H]1OP(=O)([O-])[O-].[H]O[H]>>CC/C=C\C/C=C\C/C=C\C/C=C\C/C=C\C/C=C\CCC(=O)[O-].CC(C)(COP(=O)([O-])OP(=O)([O-])OC[C@H]1O[C@@H](N2C=NC3=C2N=CN=C3N)[C@H](O)[C@@H]1OP(=O)([O-])[O-])[C@@H](O)C(=O)NCCC(=O)NCCS.[H+]
Status: approved, chemically balanced.

Enzymes curated in Swiss-Prot (3 proteins, 3 organisms):
- Homo sapiens (Human): ABCD3, ATP-binding cassette sub-family D member 3 (P28288; physiological direction left-to-right; curator inference; PMID:24333844, PMID:29397936)
- Mus musculus (Mouse): Abcd3, ATP-binding cassette sub-family D member 3 (P55096; physiological direction left-to-right; by similarity)
- Rattus norvegicus (Rat): Abcd3, ATP-binding cassette sub-family D member 3 (P16970; physiological direction left-to-right; by similarity)

Literature: PMID:24333844

These participants make up RHEA:67700: (4Z,7Z,10Z,13Z,16Z,19Z)-docosahexaenoyl-CoA + H2O = (4Z,7Z,10Z,13Z,16Z,19Z)-docosahexaenoate + CoA + H(+)
Gene Ontology function: GO:0052816 long-chain fatty acyl-CoA hydrolase activity
Cross-references: Reactome R-HSA-2066779.2; MetaCyc RXN-16063; KEGG R08180
Specific form of: a long-chain fatty acyl-CoA + H2O = a long-chain fatty acid + CoA + H(+) (RHEA:67680)
